Protein lipoylation via endogenous pathway in Ricinus communis (Castor bean)

Class: Protein modification

Sub-pathway: protein N(6)-(lipoyl)lysine from octanoyl-[acyl-carrier-protein]
Step 2 of 2: Lipoyl synthase, mitochondrial, gene LIP1, UniProt B9RW49, EC 2.8.1.8
  [[Fe-S] cluster scaffold protein carrying a second [4Fe-4S](2+) cluster] + N(6)-octanoyl-L-lysyl-[protein] + 2 oxidized [2Fe-2S]-[ferredoxin] + 2 S-adenosyl-L-methionine + 4 H(+) = [[Fe-S] cluster scaffold protein] + N(6)-[(R)-dihydrolipoyl]-L-lysyl-[protein] + 4 Fe(3+) + 2 hydrogen sulfide + 2 5'-deoxyadenosine + 2 L-methionine + 2 reduced [2Fe-2S]-[ferredoxin] [RHEA:16585]
  Cofactors: [4Fe-4S] cluster
  Location: Mitochondrion
  Function: Catalyzes the radical-mediated insertion of two sulfur atoms into the C-6 and C-8 positions of the octanoyl moiety bound to the lipoyl domains of lipoate-dependent enzymes, thereby converting the octanoylated domains into lipoylated derivatives.
Step 2 of 2: Lipoyl synthase, chloroplastic, gene LIP1P, UniProt B9RX57, EC 2.8.1.8
  [[Fe-S] cluster scaffold protein carrying a second [4Fe-4S](2+) cluster] + N(6)-octanoyl-L-lysyl-[protein] + 2 oxidized [2Fe-2S]-[ferredoxin] + 2 S-adenosyl-L-methionine + 4 H(+) = [[Fe-S] cluster scaffold protein] + N(6)-[(R)-dihydrolipoyl]-L-lysyl-[protein] + 4 Fe(3+) + 2 hydrogen sulfide + 2 5'-deoxyadenosine + 2 L-methionine + 2 reduced [2Fe-2S]-[ferredoxin] [RHEA:16585]
  Cofactors: [4Fe-4S] cluster
  Location: Plastid, chloroplast
  Function: Catalyzes the radical-mediated insertion of two sulfur atoms into the C-6 and C-8 positions of the octanoyl moiety bound to the lipoyl domains of lipoate-dependent enzymes, thereby converting the octanoylated domains into lipoylated derivatives.
  Evidence for the pathway: by sequence model
